Polyamine metabolism (SABIO-RK pathway)

1. Phosphate + Diphosphate + S-Adenosyl-L-methionine <-> ATP + H2O + L-Methionine
   methionine adenosyltransferase (EC 2.5.1.6): Bacillus subtilis metK (P54419); Escherichia coli metK (P0A817); Mammalia; Rattus norvegicus Mat2a (P18298)
   activators (+): Cs+; K+; Li+; Mg2+; NH4+; Na+; TI+
   inhibitors (-): Adenylyl imidodiphosphate; S-Carbamylcysteine; Triphosphate
   cofactors: Mg2+
2. S-Adenosyl-L-methionine <-> CO2 + S-Adenosylmethioninamine
   adenosylmethionine decarboxylase (EC 4.1.1.50): Arabidopsis thaliana SAMDC1 (Q96286); Brassica rapa subsp. pekinensis; Catharanthus roseus SAMDC (Q42679); Escherichia coli speD (P0A7F6); Homo sapiens AMD1 (P17707); Mammalia; Methanocaldococcus jannaschii speH (Q57763); Sulfolobus solfataricus speH (Q9UWY8); Trypanosoma brucei brucei P50244; Trypanosoma cruzi O76240
   arginine decarboxylase (EC 4.1.1.19): Glycine max
   activators (+): Putrescine
   inhibitors (-): Ethylglyoxal bis(guanylhydrazone); Methylglyoxal bis(guanylhydrazone); S-(5'-Deoxy-5'-adenosyl)-1-ammonio-4-(methylsulfonio)-2-cyclopentene; Spermine
   cofactors: Putrescine; Pyruvate
3. H2O + Acetyl-CoA <-> Coenzyme A + Acetate
   2-isopropylmalate synthase (EC 2.3.3.13): Mycobacterium tuberculosis leuA (P9WQB3)
   acetyl-CoA hydrolase (EC 3.1.2.1): Gallus gallus HMGCS1 (P23228); Rattus norvegicus; Wickerhamomyces anomalus EAT1 (A0A1E3P8S6)
   (S)-methylmalonyl-CoA hydrolase (EC 3.1.2.17): Rattus norvegicus
   carboxymethylproline synthase (EC 2.3.1.226): Erwinia carotovora carB (Q9XB60)
   4-hydroxybenzoyl-CoA thioesterase (EC 3.1.2.23): Arthrobacter sp. fcbC (Q04416)
   acyl-CoA hydrolase (EC 3.1.2.20): Homo sapiens ACOT13 (Q9NPJ3)
   hydroxymethylglutaryl-CoA synthase (EC 2.3.3.10): Gallus gallus HMGCS1 (P23228)
   enzyme (EC ): Mammalia
   homoserine O-acetyltransferase (EC 2.3.1.31): Saccharomyces cerevisiae MET2 (P08465)
   Thiolester hydrolases (EC 3.1.2): Escherichia coli entH (P0A8Y8)
   palmitoyl-CoA hydrolase (EC 3.1.2.2): Homo sapiens THEM4 (Q5T1C6)
   Carboxylic ester hydrolases (EC 3.1.1): Penicillium brevicompactum mpaH' (A0A0B5LB55)
   cofactors: Magnesium chloride
4. Acetyl-CoA + Spermidine <-> Coenzyme A + N1-Acetylspermidine
   diamine N-acetyltransferase (EC 2.3.1.57): Cryptosporidium parvum SSAT (Q5CPU3); Mammalia; Mus musculus Sat1 (P48026)
   inhibitors (-): Bis-alpha-methylspermidine; alpha-methylspermidine
5. Acetyl-CoA + Spermine <-> Coenzyme A + N1-Acetylspermine
   diamine N-acetyltransferase (EC 2.3.1.57): Cryptosporidium parvum SSAT (Q5CPU3); Mammalia; Mus musculus Sat1 (P48026)
   inhibitors (-): Bis-alpha-methylspermidine; CGC-11047; CGC-11048; CGC-11144; CGC-11157; CGC-11158; CGC-11160; CGC-11256; N1,N11-Diethylnorspermine
6. L-Ornithine <-> CO2 + Putrescine
   ornithine decarboxylase (EC 4.1.1.17): Aquifex aeolicus speC (O66940); Bartonella henselae BH12730 (A0A0R4J8C9); Giardia lamblia GL50803_0094582 (A8BFD3); Homo sapiens ODC1 (P11926); Lactobacillus sp. odcI (P43099); Leishmania donovani P27116; Mammalia; Methanosarcina mazei MM_3185 (Q8PS97); Mus musculus Odc1 (P00860), P07805; Neurospora crassa spe-1 (P27121); Nicotiana glutinosa ODC (Q9FPK5); Nitrosomonas europaea speC (Q82VZ0); Panagrellus redivivus ODC (P49725); Paramecium bursaria chlorella virus 1 A207R (Q84527); Physarum polycephalum; Pseudomonas aeruginosa speC (Q9HVQ3); Rattus norvegicus Odc1 (P09057); Selenomonas ruminantium ldc (O50657); Thermotoga maritima TM_1873 (Q9X2I6); Trichomonas vaginalis; Trypanosoma brucei Odc1 (P00860), P07805; Trypanosoma brucei brucei P07805; Vibrio vulnificus A0A3Q0KZG4
   diaminobutyrate decarboxylase (EC 4.1.1.86): Vibrio cholerae
   arginine decarboxylase (EC 4.1.1.19): Rattus norvegicus
   activators (+): GTP
   inhibitors (-): D-Difluoromethylornithine; Difluoromethylornithine; Eflornithine; L-Difluoromethylornithine; alpha-Difluoromethyllysine; alpha-Hydrazino-ornithine; alpha-Methylornithine
   cofactors: N-Methyl-pyridoxal-5'-phosphate; Pyridoxal phosphate
7. L-Arginine <-> CO2 + Agmatine
   arginine decarboxylase (EC 4.1.1.19): Avena sativa SPE1 (P22220); Chlamydophila pneumoniae aaxB (Q9Z6M7); Escherichia coli speA (P21170); Glycine max Q39827; Helicobacter pylori HP_0422 (O25176); Lathyrus sativus; Methanocaldococcus jannaschii pdaD (Q57764); Paramecium bursaria chlorella virus 1 A207R (Q84527); Persea americana Q8W2L5; Rattus norvegicus; Sulfolobus solfataricus SSO0536 (Q9UWU1); Trypanosoma brucei P07805; Vibrio vulnificus speA (Q8DA54)
   ornithine decarboxylase (EC 4.1.1.17): Leishmania donovani P27116; Mus musculus Odc1 (P00860); Trypanosoma brucei P07805
   inhibitors (-): 2-Nor-2-n-butylpyridoxal phosphate; 5-Deoxypyridoxal; Arcaine; Canavanine; Guanidine; Guanidinoacetate; K+; L-Argininic acid; L-Citrulline; L-Homoarginine; L-Lysine; L-Ornithine; L-alpha-Amino-beta-guanidopropionic acid; L-alpha-Amino-delta-guanidobutyric acid; L-alpha-Chloro-delta-guanidovaleric acid; Methylguanidine; N-Carbamoylputrescine; Na+; Putrescine; Pyridoxal; Spermidine; Spermine; Urea; alpha-Difluoromethylarginine
   cofactors: 2-Norpyridoxal phosphate; 6-Methylpyridoxal phosphate; Ca2+; Mg2+; Mn2+; Pyridoxal phosphate; omega-Methylpyridoxal phosphate
8. Putrescine + S-Adenosylmethioninamine <-> 5'-Deoxy-5'-(methylthio)adenosine + Spermidine
   spermidine synthase (EC 2.5.1.16): Brassica rapa subsp. pekinensis; Homo sapiens; Mammalia; Pyrococcus furiosus speE (Q8U4G1); Thermotoga maritima speE (Q9WZC2)
9. Spermidine + S-Adenosylmethioninamine <-> 5'-Deoxy-5'-(methylthio)adenosine + Spermine
   spermine synthase (EC 2.5.1.22): Homo sapiens SMS (P52788); Mammalia
   thermospermine synthase (EC 2.5.1.79): Thermus thermophilus speE (Q5SK28)
10. H2O + O2 + N1-Acetylspermidine <-> H2O2 + Putrescine + 3-Acetamidopropanal
   N1-acetylpolyamine oxidase (EC 1.5.3.13): Mammalia; Mus musculus Paox (Q8C0L6)
   inhibitors (-): N1-Acetylspermine; Spermidine; Spermine
   cofactors: FAD
11. N1-Acetylspermidine <-> pool
   enzyme (EC ): Mammalia
12. H2O + O2 + N1-Acetylspermine <-> H2O2 + Spermidine + 3-Acetamidopropanal
   N1-acetylpolyamine oxidase (EC 1.5.3.13): Mammalia; Mus musculus Paox (Q8C0L6)
   inhibitors (-): N1-Acetylspermidine; N8-Acetylspermidine; Putrescine; Spermine
   cofactors: FAD
13. Putrescine <-> pool
   enzyme (EC ): Mammalia